Reaction: H2O + 9-trans-Oleoyl-CoA <-> Coenzyme A + trans-Oleic acid (SABIO-RK)

Homo sapiens: palmitoyl-CoA hydrolase (EC 3.1.2.2), ACOT2 (P49753). Source: Analysis of the mouse and human acyl-CoA thioesterase (ACOT) gene clusters shows that convergent, functional evolution results in a reduced number of human peroxisomal ACOTs (PMID 16940157).
  - H2O + 9-trans-Oleoyl-CoA => Coenzyme A + trans-Oleic acid; tissue liver; recombinant; pH 7.4; Km(9-trans-Oleoyl-CoA) 4.3e-06 M, Vmax 6.967e-06 mol s^-1 g^-1
Homo sapiens: palmitoyl-CoA hydrolase (EC 3.1.2.2), ACOT1 (Q86TX2). Source: Analysis of the mouse and human acyl-CoA thioesterase (ACOT) gene clusters shows that convergent, functional evolution results in a reduced number of human peroxisomal ACOTs (PMID 16940157).
  - H2O + 9-trans-Oleoyl-CoA => trans-Oleic acid + Coenzyme A; tissue liver; recombinant; pH 7.4; Km(9-trans-Oleoyl-CoA) 2.1e-06 M, Vmax 5.15e-06 mol s^-1 g^-1
Mus musculus: palmitoyl-CoA hydrolase (EC 3.1.2.2), Acot1 (O55137). Source: The peroxisome proliferator-induced cytosolic type I acyl-CoA thioesterase (CTE-I) is a serine-histidine-aspartic acid alpha /beta hydrolase (PMID 11694534).
  - 9-trans-Oleoyl-CoA + H2O => trans-Oleic acid + Coenzyme A; tissue liver; recombinant; Km(9-trans-Oleoyl-CoA) 1.8e-06 M, concentration(9-trans-Oleoyl-CoA) 0 to 1e-05 M, Vmax 3.133e-06 mol s^-1 g^-1